Reaction: (3S)-hydroxytetradecanoyl-CoA + (R)-carnitine = 3-hydroxytetradecanoylcarnitine + CoA
Mass and charge balanced.

The same reaction in each source database:
- BiGG: Coenzyme A + 3-hydroxy-tetradecanoyl carnitine = (S)-3-Hydroxytetradecanoyl-CoA + L-Carnitine

Names: Production of 3-hydroxytetradecanoylcarnitine

Source identifiers: BiGG C14OHc
MetaNetX MNXR96382
